Protein sumoylation in Gallus gallus (Chicken)

Class: Protein modification

Member: SUMO-conjugating enzyme UBC9, gene UBE2I, UniProt P63283, EC 2.3.2.-
  Location: Nucleus. Cytoplasm
  Function: Accepts the ubiquitin-like proteins SUMO1, SUMO2 and SUMO3 from the UBLE1A-UBLE1B E1 complex and catalyzes their covalent attachment to other proteins with the help of an E3 ligase such as RANBP2 or CBX4. Essential for nuclear architecture and chromosome segregation.
